MNXR180196: TR_met1067_c_r

Reaction: Protein C-terminal S-farnesyl-L-cysteine methyl ester [side 1] = Protein C-terminal S-farnesyl-L-cysteine methyl ester [side 2]
Mass and charge balanced. Transport between compartments.
Compounds:
- Protein C-terminal S-farnesyl-L-cysteine methyl ester (MNXM739085; seedM:cpd12603)

The same reaction in each source database:
- ModelSEED rxn32639 (TR_met1067_c_r): Protein C-terminal S-farnesyl-L-cysteine methyl ester [inside] = Protein C-terminal S-farnesyl-L-cysteine methyl ester [outside]
